setb (ZFIN:ZDB-GENE-030131-433)
GO-CAM causal activity model. Organism: Danio rerio.

Annotated activities:
- setb acts causally upstream of or within neuromast development [mutant phenotype: PMID 27754889]